EC 3.4.21.1: chymotrypsin (BRENDA) (part 9 of 11)
Reaction: Preferential cleavage: Tyr-/-, Trp-/-, Phe-/-, Leu-/-

Post-translational modification:
- chemical modification of the surface exposed lysine amino groups of alpha-CT with activated poly(ethylene glycol); Bos taurus [Rodriguez-Martinez 2008]
- glycoprotein (covalent modification with methoxy-polyethylene glycol); Homo sapiens [Castillo 2006]
- proteolytic modification (alpha-chymotrypsinogen is formed from chymotrypsinogen A by cleavage of the peptide bond Ser13-Arg15 and Thr147-Asn148); Bos taurus [Rick 1974]
- proteolytic modification (autolytic inactivation at autolytic sites Phe114, Tyr146 and Asn147); Rattus norvegicus [Bodi 2001]
- proteolytic modification (enzyme is secreted in the pancreas as chymotrypsinogen, the single-chain protein of 245 amino acids is activated to chymotrypsinogen by hydrolysis of a single peptide bond, catalyzed by trypsin); Mammalia [Blow 1976]
- proteolytic modification (optimal autoactivation at pH 7.5); Gallus gallus [Guyonnet 1999]
- proteolytic modification (zymogen: chymotrypsinogen); Sus scrofa, Bos taurus [Carrea 1983]

Variants:
- alpha-chymotrypsin is chemically modified with methoxypoly(ethylene glycol) (PEG) of different molecular weights (700 (PEG700-alpha-chymotrypsin), 2000 (PEG2000-alpha-chymotrypsin), and 5000 Da (PEG5000-alpha-chymotrypsin)) and the amount of polymer attached to the enzyme is varied systematically from 1 to 9 PEG molecules per enzyme molecule; Bos taurus [Rodriguez-Martinez 2009]
- selective oxidation of Met192 to its sulfoxide derivative leads to changes of catalytic parameters for the hydrolysis of synthetic substrates and thermodynamic and kinetic interactions with the macromolecular inhibitor eglin c; Bos taurus [Cutruzzola 1993]
- F114I (autolytic site); Rattus norvegicus [Bodi 2001]
- Y146H (autolytic site); Rattus norvegicus [Bodi 2001]
- Y146H/N147S (autolytic sites, altered routes of autolytic degradation); Rattus norvegicus [Bodi 2001]

Subunits:
- x * 18499, deduced from nucleotide sequence; Metarhizium anisopliae [Screen 2000]
- x * 24000, SDS-PAGE; Gallus gallus, Manduca sexta [Guyonnet 1999, Peterson 1995]
- x * 24000, enzyme form LCTa, SDS-PAGE; Lucilia cuprina [Casu 1994]
- x * 24852, calculation from nucleotide sequence; Manduca sexta [Peterson 1995]
- x * 25000, enzyme form LCTb, SDS-PAGE; Lucilia cuprina [Casu 1994]
- x * 26309, calculation from amino acid analysis; Gallus gallus [Ryan 1965b]
- x * 26990, enzyme form LCTb, SDS-PAGE; Lucilia cuprina [Casu 1994]
- x * 27000, SDS-PAGE, x * 23720, calculated; Penaeus californiensis [Navarrete-del-Toro 2015]
- x * 28000, SDS-PAGE; Sepia officinalis, Musca domestica, Panulirus interruptus [Balti 2012, Tamaki 2012, Bibo-Verdugo 2015]
- x * 28000, chymotrypsin A, SDS-PAGE. X * 27000, chymotrypsin B, SDS-PAGE; Carassius auratus [Yang 2009]
- x * 29000, SDS-PAGE; Pterygoplichthys disjunctivus [Villalba-Villalba 2013]
- x * 31000, SDS-PAGE; Dosidicus gigas [Marquez-Rios 2016]
- dimer (2 * 24061, MALDI mass spectroscopy); Solenopsis invicta [Botos 2000]
- homomultimer (x * 31000, the protease consists of a large globular assembly, SDS-PAGE); Thermotoga maritima [Hicks 1998]
- monomer (1 * 26000, SDS-PAGE); Gadus morhua [Asgeirsson 1991]

Molecular weight:
- 43000, recombinant winged bean chymotrypsin-trypsin inhibitor in complex with chymotrypsin, gel filtration; Bos taurus [Roy 2009]
- SDS-PAGE of partial purified chymotrypsin results in the resolution of bands of 31 and 29 kDa, in addition to others with masses lower than 14 kDa; Periplaneta americana [Lopes 2009a]
- 18499 Da (x * 18499, deduced from nucleotide sequence); Metarhizium anisopliae [Screen 2000]
- 20000 Da (light scattering analysis); Gallus gallus [Ryan 1965b]
- 20100 Da (SDS-PAGE, enzyme is not heat-treated prior to electrophoresis); Panulirus interruptus [Bibo-Verdugo 2015]
- 23600 Da (gel filtration); Manduca sexta [Peterson 1995]
- 23720 Da (x * 27000, SDS-PAGE, x * 23720, calculated); Penaeus californiensis [Navarrete-del-Toro 2015]
- 23800 Da (gel filtration); Gallus gallus [Guyonnet 1999]
- 24000 Da (x * 24000, SDS-PAGE); Gallus gallus, Manduca sexta [Guyonnet 1999, Peterson 1995]
- 24000 Da (x * 24000, enzyme form LCTa, SDS-PAGE); Lucilia cuprina [Casu 1994]
- 24061 Da (2 * 24061, MALDI mass spectroscopy); Solenopsis invicta [Botos 2000]
- 24852 Da (x * 24852, calculation from nucleotide sequence); Manduca sexta [Peterson 1995]
- 25000 Da; Bos taurus [Demaneche 2009]
- 25000 Da (SDS-PAGE); Struthio camelus [Zelazko 2008]
- 25000 Da (x * 25000, enzyme form LCTb, SDS-PAGE); Lucilia cuprina [Casu 1994]
- 25210 Da (MALDI-TOF analysis); Bos taurus [Singh 2005]
- 25500 Da (gel filtration); Sardinops caeruleus [Castillo-Yanez 2009]
- 26000 Da (SDS-PAGE); Sardinops sagax [Castillo-Yanez 2006]
- 26000 Da (gel filtration); Gadus morhua [Asgeirsson 1991]
- 26309 Da (x * 26309, calculation from amino acid analysis); Gallus gallus [Ryan 1965b]
- 26990 Da (x * 26990, enzyme form LCTb, SDS-PAGE); Lucilia cuprina [Casu 1994]
- 27000 Da (SDS-PAGE); Diatraea saccharalis [Lopes 2009a]
- 27000 Da (x * 27000, SDS-PAGE, x * 23720, calculated); Penaeus californiensis [Navarrete-del-Toro 2015]
- 27000 Da (x * 28000, chymotrypsin A, SDS-PAGE. X * 27000, chymotrypsin B, SDS-PAGE); Carassius auratus [Yang 2009]
- 28000 Da (SDS-PAGE); Rattus norvegicus [Miao 2008]
- 28000 Da (SDS-PAGE, enzyme is incubated at 100°C for 10 min with and without DDT prior to electrophoresis); Panulirus interruptus [Bibo-Verdugo 2015]
- 28000 Da (x * 28000, SDS-PAGE); Sepia officinalis, Musca domestica [Balti 2012, Tamaki 2012]
- 28000 Da (x * 28000, chymotrypsin A, SDS-PAGE. X * 27000, chymotrypsin B, SDS-PAGE); Carassius auratus [Yang 2009]
- 29000 Da (x * 29000, SDS-PAGE); Pterygoplichthys disjunctivus [Villalba-Villalba 2013]
- 31000 Da (SDS-PAGE); Dosidicus gigas [Marquez-Rios 2016]
- 39800 Da (Sephadex G-75 superfine gel chromatography); Silurus glanis [Ulitina 2005]
- 48000 Da (chymotrypsin C1 migrates on SDS-PAGE as a very stable dimer of 48000 Da); Solenopsis invicta [Botos 2000]
- 669000 Da (gel filtration); Thermotoga maritima [Hicks 1998]

pH optimum:
- 10.5 (chymotrypsin isoform Kh1); Silurus glanis [Ulitina 2005]
- 10.5-11; Manduca sexta [Peterson 1995]
- 7; Dosidicus gigas [Marquez-Rios 2016]
- 7-10; Daphnia magna [von Elert 2004]
- 7-8; Panulirus interruptus [Bibo-Verdugo 2015]
- 7.1; Thermotoga maritima [Hicks 1998]
- 7.4; Musca domestica [Tamaki 2012]
- 7.4 (when immobilized on on magnetic nanogels); Bos taurus [Hong 2007]
- 7.5; Periplaneta americana [Lopes 2009a]
- 7.8; Bos taurus [Al-Ajlan 1997]
- 7.8 (hydrolysis of N-benzoyl-L-Tyr ethyl ester); Bos taurus, Gadus morhua [Rick 1974, Asgeirsson 1991]
- 7.8 (hydrolysis of benzoyl-Tyr ethyl ester); Camelus bactrianus [Al-Ajlan 1997]
- 7.9 (using N-succinyl-Ala-Ala-Pro-Phe-7-amido-4-metyhlcoumarin as a substrate); Rattus norvegicus [Jelinek 2008]
- 8; Bos taurus, Sardinops sagax, Tenebrio molitor [Tardioli 2005, Castillo-Yanez 2006, Lopes 2009a]
- 8 (at 25°C, with succinyl-L-Ala-Ala-Pro-L-phenylalanine-p-nitroanilide as substrate); Bos taurus [Castillo-Yanez 2009]
- 8 (chymotrypsin I and II, at 25°C, with succinyl-Ala-Ala-Pro-Phe-p-nitroanilide as substrate); Sardinops caeruleus [Castillo-Yanez 2009]
- 8 (degradation of deltamethrin by chymotrypsin); Bos taurus [Yang 2008]
- 8 (hydrolysis of N-benzoyl-L-tyrosine ethyl ester); Camelus dromedarius [Al-Ajlan 2000]
- 8 (hydrolysis of casein); Bos taurus [Rick 1974]
- 8.5; Sepia officinalis [Balti 2012]
- 8.6-10; Gallus gallus [Guyonnet 1999]
- 9; Bos taurus, Pterygoplichthys disjunctivus [Ju 2009, Villalba-Villalba 2013]
- 9.5 (chymotrypsin isoform Kh2); Silurus glanis [Ulitina 2005]
- 9.5 (chymotrypsin isoform Kh3); Silurus glanis [Ulitina 2005]
- 9.5 (using N-succinyl-Ala-Ala-Pro-Lys-7-amido-4-metyhlcoumarin as a substrate); Rattus norvegicus [Jelinek 2008]
- 9.8; Diatraea saccharalis [Lopes 2009a]

pH range:
- optimal pH of chymotrypsin A and B are 7.5 and 8.0, respectively, at 37°C; Carassius auratus [Yang 2009]
- 10 (71% of maximum activity); Pterygoplichthys disjunctivus [Villalba-Villalba 2013]
- 4-11 (low activity of chymotrypsin I and II at acidic pH (4-5), considerably activity at pH from 6 to 9 whilst chymotrypsin I shows the highest activity toward the alkaline pH (7-11)); Sardinops caeruleus [Castillo-Yanez 2009]
- 4-9 (chymotrypsin isoform Kh2); Silurus glanis [Ulitina 2005]
- 4-9 (low activity chymotrypsin I and II at acidic pH (45), considerably activity at pH from 6 to 9); Bos taurus [Castillo-Yanez 2009]
- 4-9 (pH 4.0: about 50% of maximal activity, pH 9.0: about 60% of maximal activity); Dosidicus gigas [Marquez-Rios 2016]
- 4.5-9.8 (approx. 1% of maximal activity at pH 4.5, approx. 5% of maximal activity at pH 9.8); Camelus dromedarius [Al-Ajlan 2000]
- 5-10 (retains more than 80% activity over the pH range 5-10); Sardinops sagax [Castillo-Yanez 2006]
- 5-7 (chymotrypsin isoform Kh3); Silurus glanis [Ulitina 2005]
- 5-9 (chymotrypsin isoform Kh1); Silurus glanis [Ulitina 2005]
- 6-9 (pH 6.0: about 80% of maximal activity, pH 9.0: about 55% of maximal activity); Panulirus interruptus [Bibo-Verdugo 2015]
- 6-9.3 (pH 6.0: about 35% of maximal activity, pH 9.3: 40% of maximal activity); Bos taurus [Asgeirsson 1991]
- 6.5-9.5 (about 30% of maximal activity at pH 6.5 and at pH 9.5); Camelus bactrianus [Al-Ajlan 1997]
- 7-10; Daphnia magna [von Elert 2004]
- 7.5 (88% of maximum activity); Pterygoplichthys disjunctivus [Villalba-Villalba 2013]
- 7.5-9.5 (more than 92% of maximum activity within); Sepia officinalis [Balti 2012]

Temperature optimum:
- optimum temperatures of chymotrypsin A and B are 40 and 50°C, respectively, at pH 7.5 using 0.1 M Tris-HCl buffer; Carassius auratus [Yang 2009]
- 25 °C; Bos taurus [Hengge 2004, Pham 2008]
- 35.8 °C; Bos taurus [Ju 2009]
- 37 °C (temperature-dependent efficiency of catalysis reveals a bell-shaped feature with a peak at 37°C); Bos taurus [Banerjee 2008b]
- 45-50 °C (activity of chymotrypsin I and II increases with temperature up to an optimum of 50 and 45°C, respectively, when assayed against succinyl-Ala-Ala-Pro-Phe-p-nitroanilide at pH 8.0); Sardinops caeruleus [Castillo-Yanez 2009]
- 50 °C; Bos taurus, Sardinops sagax, Pterygoplichthys disjunctivus [Fernandez 2002, Castillo-Yanez 2006, Villalba-Villalba 2013]
- 55 °C; Bos taurus, Sepia officinalis, Panulirus interruptus [Tardioli 2005, Balti 2012, Bibo-Verdugo 2015]
- 55 °C (activity increases with temperature up to an optimum of 55°C, when assayed against succinyl-L-Ala-Ala-Pro-L-phenylalanine-p-nitroanilide at pH 8); Bos taurus [Castillo-Yanez 2009]
- 58 °C (after modification of alpha-chymotrypsin with mono-6-formyl-beta-cyclodextrin and mono-6-succinyl-6-deoxy-beta-cyclodextrin); Bos taurus [Fernandez 2002]
- 65 °C; Dosidicus gigas [Marquez-Rios 2016]
- 90 °C; Thermotoga maritima [Hicks 1998]

Temperature range:
- 10-50 °C (chymotrypsin I shows high activity in the range from 20°C to 50°C and chymotrypsin II from 10°C to 45°C); Sardinops caeruleus [Castillo-Yanez 2009]
- 20-45 °C (chymotrypsin A at 20°C exhibits more than 60% of its maximum activity, which is much higher than chymotrypsin B (27%). Slight changes in activity for both enzymes at 37°C. Relative activities of the two enzymes decrease sharply at above 45°C); Carassius auratus [Yang 2009]
- 20-62 °C (approx. 50% of maximal activity at 20°C, approx. 20% of maximal activity at 62°C); Bos taurus [Fernandez 2002]
- 35-65 °C (35°C: about 40% of maximal activity, 45°C: about 85% of maximal activity, 65°C: about 25% of maximal activity); Panulirus interruptus [Bibo-Verdugo 2015]
- 37-40 °C (catalytic activity of the enzyme exponentially falls off after 40°C and is thought to be associated with the thermal denaturation of the protein, the kcat and KM values associated with the enzyme catalysis increase up to 40°C and then fall); Bos taurus [Banerjee 2008b]
- 40 °C (66% of maximum activity); Sepia officinalis [Balti 2012]
- 45-70 °C (45°C: about 35% of maximal activity, 70°C: about 75% of maximal activity); Dosidicus gigas [Marquez-Rios 2016]
- 5-45 °C; Bos taurus [Hengge 2004]
- 50 °C (85% of maximum activity); Sepia officinalis [Balti 2012]
- 55-70 °C; Bos taurus [Castillo-Yanez 2009]
- 60 °C (86% of maximum activity); Sepia officinalis [Balti 2012]

pI:
- 10.5 (isoelectric focusing); Bos taurus [Tubio 2007]
- 3.6 (isoelectric focusing); Penaeus californiensis [Navarrete-del-Toro 2015]
- 3.9 (isoelectric focusing); Pterygoplichthys disjunctivus [Villalba-Villalba 2013]
- 4.3 (chymotrypsin I, electrofocusing); Sardinops caeruleus [Castillo-Yanez 2009]
- 4.3 (pI about 4.3, isoelectric focusing); Sardinops sagax [Castillo-Yanez 2006]
- 4.93 (chymotrypsin isoform Kh1); Silurus glanis [Ulitina 2005]
- 5.23 (chymotrypsin isoform Kh2); Silurus glanis [Ulitina 2005]
- 5.8 (chymotrypsin II, electrofocusing); Sardinops caeruleus [Castillo-Yanez 2009]
- 6.18 (chymotrypsin isoform Kh3); Silurus glanis [Ulitina 2005]
- 8.8; Bos taurus [Abuin 2005]

pH stability:
- effect of pH variation on protein adsorption through atomic forcemicroscopy (AFM) measurements in liquid; Bos taurus [Demaneche 2009]
- is stable at acid and alkaline pH; Bos taurus [Castillo-Yanez 2009]
- 1-2 (the enzyme retains up to 80% of activity after 1 h of incubation at pH 3.0, 5.0, and 12.0); Panulirus interruptus [Bibo-Verdugo 2015]
- 2 (5°C, about 55% loss of activity after 60 min); Gadus morhua [Asgeirsson 1991]
- 3 (5°C, about 65% loss of activity after 60 min); Gadus morhua [Asgeirsson 1991]
- 3 (the enzyme retains up to 80% of activity after 1 h of incubation at pH 3.0, 5.0, and 12.0); Panulirus interruptus [Bibo-Verdugo 2015]
- 4 (120 min, 75% residual activity); Penaeus californiensis [Navarrete-del-Toro 2015]
- 4 (5°C, about 30% loss of activity after 60 min); Gadus morhua [Asgeirsson 1991]
- 4-8 (60 min, less than 20% loss of activity); Dosidicus gigas [Marquez-Rios 2016]
- 5 (the enzyme retains up to 80% of activity after 1 h of incubation at pH 3.0, 5.0, and 12.0); Panulirus interruptus [Bibo-Verdugo 2015]
- 5-10 (120 min, no loss of activity); Penaeus californiensis [Navarrete-del-Toro 2015]
- 5-12 (5°C, stable for 60 min); Gadus morhua [Asgeirsson 1991]
- 5-8 (high stability at pH 7-8, unstable below pH 5); Sardinops sagax [Castillo-Yanez 2006]
- 6-11 (chymotrypsin A and B. The two chymotrypsins are unstable at pH below 5.0, about 10% activity for the enzymes at pH 4.0); Carassius auratus [Yang 2009]
- 6-11 (chymotrypsin I and chymotrypsin II, are most stable at alkaline pH); Sardinops caeruleus [Castillo-Yanez 2009]
- 7.4 (25°C, stable for at least 10 h); Camelus bactrianus [Al-Ajlan 1997]
- 8 (the enzyme conserves 100 % of its activity after 1 h); Panulirus interruptus [Bibo-Verdugo 2015]

Thermal stability:
- native bovine chymotrypsin rapidly loses activity when incubated at 55°C. Glycosylated chymotrypsin has greatly increased thermostability compared to the native enzyme, after incubation at 50°C and pH 8.0, glycosylated bovine chymotrypsin retains 45% of its original activity and the native enzyme is inactivated; Bos taurus [Pham 2008]
- significant improvement in thermal stability of chymotrypsin is achieved after the covalent attachment of the enzyme on chitosan. The half-life of immobilized chymotrypsin can be increased from 0.57 h, at 55°C, to 7.8 h, at 65°C; Bos taurus [Adriano 2008]
- thermodynamic unfolding experiments reveal that PEGylation increases the thermal transition temperature (Tm) of alpha-CT by up to 6°C and the free energy of unfolding [DELTAGU (25°C)] by up to 5 kcal/mol; Bos taurus [Rodriguez-Martinez 2008]
- thermostability of alpha-chymotrypsin is enhanced by about 4-6°C after modification with mono-6-formyl-beta-cyclodextrin and mono-6-succinyl-6-deoxy-beta-cyclodextrin; Bos taurus [Fernandez 2002]
- 25 °C (60 min, about 20% loss of activity); Panulirus interruptus [Bibo-Verdugo 2015]
- 25 °C (60 min, about 60% loss of activity); Dosidicus gigas [Marquez-Rios 2016]
- 25 °C (retaining around 85% of the initial activity after 2 h); Bos taurus [Celej 2004]
- 25-55 °C (activity quickly decreases at temperatures above the optimum, the relative activity of the enzyme at 25°C is 60% of maximum activity, the enzyme is labile at high temperatures (more than 55°C) and stabilized at less than 30°C); Sardinops sagax [Castillo-Yanez 2006]
- 25-60 °C (rapid inactivation above 60°C); Rattus norvegicus [Bodi 2001]
- 30 °C (120 min, 20-40% loss of activity); Penaeus californiensis [Navarrete-del-Toro 2015]
- 35 °C (60 min, about 30% loss of activity); Panulirus interruptus [Bibo-Verdugo 2015]
- 35-55 °C (approx. 50% loss of activity after 10 min at 50°C, complete loss of activity after 10 min at 55°C); Bos taurus [Fernandez 2002]
- 40 °C (chymotrypsin I is completely inactivated at 55°C and chymotrypsin II at 50°C); Sardinops caeruleus [Castillo-Yanez 2009]
- 40 °C (is inactivated at 60°C); Bos taurus [Castillo-Yanez 2009]
- 45 °C (60 min, about 40% loss of activity); Panulirus interruptus [Bibo-Verdugo 2015]
- 45 °C (60 min, about 50% loss of activity); Dosidicus gigas [Marquez-Rios 2016]
- 45 °C (stable below); Pterygoplichthys disjunctivus [Villalba-Villalba 2013]
- 49.5 °C (melting temperature); Bos taurus [Rezaei-Ghaleh 2008]
- 50 °C (30 min, complete loss of activity); Penaeus californiensis [Navarrete-del-Toro 2015]
- 52.8 °C (melting temperature); Bos taurus [Rezaei-Ghaleh 2007]
- 55 °C (20 min, about 80% loss of activity. 40 min, complete loss of activity); Panulirus interruptus [Bibo-Verdugo 2015]
- 55 °C (60 min, about 5% loss of activity); Dosidicus gigas [Marquez-Rios 2016]
- 55 °C (labile above); Pterygoplichthys disjunctivus [Villalba-Villalba 2013]
- 65 °C (60 min, no loss of activity); Dosidicus gigas [Marquez-Rios 2016]
- 75-85 °C (almost no activity is retained when the incubation temperature is above 75°C, the activity of the nanogel-bound alpha-CT still has a residual activity of 88.7% at 85°C); Bos taurus [Hong 2007]
- 80 °C (the entrapment of alpha-chymotrypsin within 70-40 nm liposomes formed from 1-palmitoyl-2-oleoyl-sn-glycero-3-phosphocholine leads to a remarkable increase in the thermal stability of the enzyme. Heating aqueous suspensions of alpha-chymotrypsin-containing 1-palmitoyl-2-oleoyl-sn-glycero-3-phosphocholine liposomes to 80°C for 30 minutes results in partial enzyme inactivation, whereas the same treatment of aqueous solutions of free enzyme inactivates the enzyme completely. The stabilizing effect of enzyme confinement in the attoliter volumes of the liposomes increases with decreasing numbers of alpha-chymotrypsin molecules per liposome); Bos taurus [Yoshimoto 2016]
- 95 °C (half-life: 36 min); Thermotoga maritima [Hicks 1998]

Stability:
- 1,8-bis(tributylammonium)octane dibromide provokes stabilization effects in a way similar to cetyltributytetrabutylammonium bromide, but at lower concentration; Bos taurus [De Matteis 2016]
- alpha-chymotrypsin immobilized on mesoporous silica is stable for at least 1 week, i.e. 20 recycles per day, at room temperature, activity decreases gradually to 15% during next 10 days; Bos taurus [Fadnavis 2003]
- autolysis of alpha-chymotrypsin is impeded when the enzyme is adsorbed on silica particles; Bos taurus [Schuabb 2016]
- Ca2+ stabilizes the enzyme near pH 7, at low pH the enzyme is more stable in absence of Ca2+; Gallus gallus [Ryan 1965b]
- enzyme stability is analyzed in 0.05 M Tris-HCl buffer pH 8.20 in the presence or the absence of methylamine, urea or methylamine + urea mixture of various concentrations at 25°C for 4 h to attain complete equilibrium. Indication that methylamines suppress the aggregation of a thermal denatured protein and that methylamines have comparable effects on counteracting the temperature-perturbing actions on alpha-chymotrypsin.; Bos taurus [Venkatesu 2009]
- immobilization of the enzyme on selenium nanoparticles increases the stability; Bos taurus [Plyushchenko 2018]
- in the presence of putrescine and spermidine a clear stabilizing effect against thermal unfolding is achieved; Bos taurus [Rezaei-Ghaleh 2007]
- lanthanide ions, e.g. terbium accelerates the inactivation process; Bos taurus [Fioretti 1994]
- protects the enzyme from inactivation process, probably of autolytic nature; Bos taurus [Fioretti 1994]
- stability of the enzyme is increased in the presence of spermine; Bos taurus [Farhadian 2017]
- the enzyme becomes more stable in the presence of L-Met, based on the molecular dynamics simulation; Bos taurus [Asgharzadeh 2019]

References:
[Guyonnet 1999] Guyonnet, V.; Tluscik, F.; Long, P.L.; Polanowski, A.; Travis, J. Purification and partial characterization of the pancreatic proteolytic enzymes trypsin, chymotrypsin and elastase from the chicken (1999), J. Chromatogr., 852, 217-225.
[Blow 1976] Blow, D.M. Structure and mechanism of chymotrypsin (1976), Acc. Chem. Res., 9, 145-152.
[Rick 1974] Rick, W. Chymotrypsin (1974), Methods Enzym. Anal. , 3rd Ed. (Bergmeyer, H. U. , ed. ), 1, 1045-1051.
[Ryan 1965b] Ryan, C.A.; Clary, J.J.; Tomimatsu, Y. Chicken chymotrypsin and turkey trypsin. Part II: Physical and enzymatic properties (1965), Arch. Biochem. Biophys., 110, 175-183.
[Asgeirsson 1991] Asgeirsson, B.; Bjarnason, J.B. Structural and kinetic properties of chymotrypsin from atlantic cod (Gadus morhua). Comparison with bovine chymotrypsin (1991), Comp. Biochem. Physiol. B, 99B, 327-335.
[Casu 1994] Casu, R.E.; Pearson, R.D.; Jarmey, J.M.; Cadogan, L.C.; Riding, G.A.; Tellam, R.L. Excretory/secretory chymotrypsin from Lucilia cuprina: purification, enzymatic specificity and amino acid sequence deduced from mRNA (1994), Insect Mol. Biol., 3, 201-211.
[Al-Ajlan 1997] Al-Ajlan, A.; Bailey, G.S. Purification and partial characterization of camel anionic chymotrypsin (1997), Arch. Biochem. Biophys., 348, 363-368.
[Cutruzzola 1993] Cutruzzola, F.; Ascenzi, P.; Barra, D.; Bolognesi, M.; Menegatti, E.; Sarti, P.; Schnebli, H.P.; Tomova, S.; Amiconi, G. Selective oxidation of Met-192 in bovine alpha-chymotrypsin. Effect on catalytic and inhibitor binding properties (1993), Biochim. Biophys. Acta, 1161, 201-208.
[Carrea 1983] Carrea, G.; Pasta, P.; Antonini, E. Purification of chymotrypsin by subunit exchange chromatography on the denatured protein (1983), Biotechnol. Bioeng., 25, 1331-1339.
[Peterson 1995] Peterson, A.M.; Fernando, G.J.P.; Wells, M.A. Purification, characterization and cDNA sequence of an alkaline chymotrypsin from the midgut of Manduca sexta (1995), Insect Biochem. Mol. Biol., 25, 765-774.
[Fioretti 1994] Fioretti, E.; Angeletti, M.; Lupidi, G.; Coletta, M. Heterotropic modulation of the protease-inhibitor-recognition process. Cations effect the binding properties of alpha-chymotrypsin (1994), Eur. J. Biochem., 225, 459-465.
[Fernandez 2002] Fernandez, M.; Villalonga Mde, L.; Fragoso, A.; Cao, R.; Villalonga, R. Stabilization of alpha-chymotrypsin by modification with beta-cyclodextrin derivatives (2002), Biotechnol. Appl. Biochem., 36, 235-239.
[Fadnavis 2003] Fadnavis, N.W.; Bhaskar, V.; Kantam, M.L.; Choudary, B.M. Highly efficient "tight fit" immobilization of alpha-chymotrypsin in mesoporous MCM-41: a novel approach using precursor immobilization and activation (2003), Biotechnol. Prog., 19, 346-351.
[Bodi 2001] Bodi, A.; Kaslik, G.; Venekei, I.; Graf, L. Structural determinants of the half-life and cleavage site preference in the autolytic inactivation of chymotrypsin (2001), Eur. J. Biochem., 268, 6238-6246.
[Screen 2000] Screen, S.E.; St.Leger, R.J. Cloning, expression, and substrate specificity of a fungal chymotrypsin. Evidence for lateral gene transfer from an actinomycete bacterium (2000), J. Biol. Chem., 275, 6689-6694.
[Botos 2000] Botos, I.; Meyer, E.; Nguyen, M.; Swanson, S.M.; Koomen, J.M.; Russell, D.H.; Meyer, E.F. The structure of an insect chymotrypsin (2000), J. Mol. Biol., 298, 895-901.
[Al-Ajlan 2000] Al-Ajlan, A.; Bailey, G.S. Purification and characterization of cationic chymotrypsin from the pancreas of the Arabian camel (Camelus dromedarius) (2000), Mol. Cell. Biochem., 203, 73-78.
[Ulitina 2005] Ulitina, N.N.; Khablyuk, V.V.; Proskuryakov, M.T. Purification and properties of serine proteinases from European catfish Silurus glanis L. pancreas (2005), Appl. Biochem. Microbiol., 41, 139-144.
[Celej 2004] Celej, M.S.; Dandrea, M.G.; Campana, P.T.; Fidelio, G.D.; Bianconi, M.L. Superactivity and conformational changes on alpha-chymotrypsin upon interfacial binding to cationic micelles (2004), Biochem. J., 378, 1059-1066.
[Hengge 2004] Hengge, A.C.; Stein, R.L. Role of protein conformational mobility in enzyme catalysis: acylation of alpha-chymotrypsin by specific peptide substrates (2004), Biochemistry, 43, 742-747.
[Castillo 2006] Castillo, B.; Mendez, J.; Al-Azzam, W.; Barletta, G.; Griebenow, K. On the relationship between the activity and structure of PEG-alpha-chymotrypsin conjugates in organic solvents (2006), Biotechnol. Bioeng., 94, 565-574.
[von Elert 2004] von Elert, E.; Agrawal, M.K.; Gebauer, C.; Jaensch, H.; Bauer, U.; Zitt, A. Protease activity in gut of Daphnia magna: evidence for trypsin and chymotrypsin enzymes (2004), Comp. Biochem. Physiol. B Biochem. Mol. Biol., 137, 287-296.
[Tardioli 2005] Tardioli, P.W.; Sousa, R.J.; Giordano, R.C.; Giordano, R.L. Kinetic model of the hydrolysis of polypeptides catalyzed by alcalase immobilized on 10% glyoxyl-agarose (2005), Enzyme Microb. Technol., 36, 555-564.
[Singh 2005] Singh, N.; Jabeen, T.; Sharma, S.; Roy, I.; Gupta, M.N.; Bilgrami, S.; Somvanshi, R.K.; Dey, S.; Perbandt, M.; Betzel, C.; Srinivasan, A.; Singh, T.P. Detection of native peptides as potent inhibitors of enzymes. Crystal structure of the complex formed between treated bovine alpha-chymotrypsin and an autocatalytically produced fragment, IIe-Val-Asn-Gly-Glu-Glu-Ala-Val-Pro-Gly-Ser-Trp-Pro-Trp, at 2.2 angstroms resolution (2005), FEBS J., 272, 562-572.
[Abuin 2005] Abuin, E.; Lissi, E.; Duarte, R. Kinetics of N-glutaryl-L-phenylalanine p-nitroanilide hydrolysis catalyzed by alpha-chymotrypsin in aqueous solutions of dodecyltrimethylammonium bromide (2005), J. Colloid Interface Sci., 283, 539-543.
[Rezaei-Ghaleh 2008] Rezaei-Ghaleh, N.; Ramshini, H.; Ebrahim-Habibi, A.; Moosavi-Movahedi, A.A.; Nemat-Gorgani, M. Thermal aggregation of alpha-chymotrypsin: role of hydrophobic and electrostatic interactions (2008), Biophys. Chem., 132, 23-32.
[Castillo-Yanez 2006] Castillo-Yanez, F.J.; Pacheco-Aguilar, R.; Garcia-Carreno, F.L.; de los Angeles Navarrete-Del Toro, M.; Lopez, M.F. Purification and biochemical characterization of chymotrypsin from the viscera of Monterey sardine (Sardinops sagax caeruleus) (2006), Food Chem., 99, 252-259.
[Rezaei-Ghaleh 2007] Rezaei-Ghaleh, N.; Ebrahim-Habibi, A.; Moosavi-Movahedi, A.A.; Nemat-Gorgani, M. Effect of polyamines on the structure, thermal stability and 2,2,2-trifluoroethanol-induced aggregation of alpha-chymotrypsin (2007), Int. J. Biol. Macromol., 41, 597-604.
[Miao 2008] Miao, Q.; Sun, Y.; Wei, T.; Zhao, X.; Zhao, K.; Yan, L.; Zhang, X.; Shu, H.; Yang, F. Chymotrypsin B cached in rat liver lysosomes and involved in apoptotic regulation through a mitochondrial pathway (2008), J. Biol. Chem., 283, 8218-8228.
[Tubio 2007] Tubio, G.; Nerli, B.; Pico, G. Partitioning features of bovine trypsin and alpha-chymotrypsin in polyethyleneglycol-sodium citrate aqueous two-phase systems (2007), J. Chromatogr. B, 852, 244-249.
[Hong 2007] Hong, J.; Xu, D.; Gong, P.; Sun, H.; Dong, L.; Yao, S. Covalent binding of alpha-chymotrypsin on the magnetic nanogels covered by amino groups (2007), J. Mol. Catal. B, 45, 84-90.
[Jelinek 2008] Jelinek, B.; Katona, G.; Fodor, K.; Venekei, I.; Graf, L. The crystal structure of a trypsin-like mutant chymotrypsin: the role of position 226 in the activity and specificity of S189D chymotrypsin (2008), Protein J., 27, 79-87.
[Lopes 2009a] Lopes, A.R.; Sato, P.M.; Terra, W.R. Insect chymotrypsins: chloromethyl ketone inactivation and substrate specificity relative to possible coevolutional adaptation of insects and plants (2009), Arch. Insect Biochem. Physiol., 70, 188-203.
[Adriano 2008] Adriano, W.S.; Mendonca, D.B.; Rodrigues, D.S.; Mammarella, E.J.; Giordano, R.L. Improving the properties of chitosan as support for the covalent multipoint immobilization of chymotrypsin (2008), Biomacromolecules, 9, 2170-2179.
[Rodriguez-Martinez 2008] Rodriguez-Martinez, J.A.; Sola, R.J.; Castillo, B.; Cintron-Colon, H.R.; Rivera-Rivera, I.; Barletta, G.; Griebenow, K. Stabilization of alpha-chymotrypsin upon PEGylation correlates with reduced structural dynamics (2008), Biotechnol. Bioeng., 101, 1142-1149.
[Pham 2008] Pham, V.T.; Ewing, E.; Kaplan, H.; Choma, C.; Hefford, M.A. Glycation improves the thermostability of trypsin and chymotrypsin (2008), Biotechnol. Bioeng., 101, 452-459.
[Rodriguez-Martinez 2009] Rodriguez-Martinez, J.A.; Rivera-Rivera, I.; Sola, R.J.; Griebenow, K. Enzymatic activity and thermal stability of PEG-alpha-chymotrypsin conjugates (2009), Biotechnol. Lett., 31, 883-887.
[Demaneche 2009] Demaneche, S.; Chapel, J.P.; Monrozier, L.J.; Quiquampoix, H. Dissimilar pH-dependent adsorption features of bovine serum albumin and alpha-chymotrypsin on mica probed by AFM (2009), Colloids Surf. B Biointerfaces, 70, 226-231.
[Zelazko 2008] Zelazko, M.; Chrzanowska, J.; Polanowski, A. Pancreatic proteolytic enzymes of ostrich purified on immobilized protein inhibitors. Characterization of a new form of chymotrypsin (Chtr1) (2008), Comp. Biochem. Physiol. B, 151, 102-109.
[Ju 2009] Ju, H.Y.; Too, J.R.; Chang, C.; Shieh, C.J. Optimal alpha-chymotrypsin-catalyzed synthesis of N-Ac-Phe-Gly-NH(2) (2009), J. Agric. Food Chem., 57, 403-408.
[Venkatesu 2009] Venkatesu, P.; Lee, M.J.; Lin, H.M. Osmolyte Counteracts Urea-Induced Denaturation of alpha-Chymotrypsin (2009), J. Phys. Chem. B, 113, 5327-5338.
[Banerjee 2008b] Banerjee, D.; Pal, S.K. Conformational dynamics at the active site of alpha-chymotrypsin and enzymatic activity (2008), Langmuir, 24, 8163-8168.
[Yang 2008] Yang, Q.; Sun, L.; Zhang, D.; Qian, J.; Sun, Y.; Ma, L.; Sun, J.; Hu, X.; Tan, W.; Wang, W.; Zhu, C. Partial characterization of deltamethrin metabolism catalyzed by chymotrypsin (2008), Toxicol. In Vitro, 22, 1528-1533.
[Roy 2009] Roy, S.; Dutta, S.K. Genomic and cDNA cloning, expression, purification, and characterization of chymotrypsin-trypsin inhibitor from winged bean seeds (2009), Biosci. Biotechnol. Biochem., 73, 2671-2676.
[Castillo-Yanez 2009] Castillo-Yanez, F.; Pacheco-Aguilar, R.; Lugo-Sanchez, M.; Garcia-Sanchez, G.; Quintero-Reyes, I. Biochemical characterization of an isoform of chymotrypsin from the viscera of Monterey sardine (Sardinops sagax caerulea), and comparison with bovine chymotrypsin (2009), Food Chem., 112, 634-639.
[Yang 2009] Yang, F.; Su, W.; Lu, B.; Wu, T.; Sun, L.; Hara, K.; Cao, M. Purification and characterization of chymotrypsins from the hepatopancreas of crucian carp (Carassius auratus) (2009), Food Chem., 116, 860-866.
[Villalba-Villalba 2013] Villalba-Villalba, A.G.; Ramirez-Suarez, J.C.; Pacheco-Aguilar, R.; Valenzuela-Soto, E.M.; Lugo-Sanchez, M.E.; Figueroa-Soto, C.G. Purification and characterization of chymotrypsin from viscera of vermiculated sailfin catfish, Pterygoplichthys disjunctivus, Weber, 1991 (2013), Fish Physiol. Biochem., 39, 121-130.
[Balti 2012] Balti, R.; Bougherra, F.; Bougatef, A.; Hayet, B.; Nedjar-Arroume, N.; Dhulster, P.; Guillochon, D.; Nasri, M. Chymotrypsin from the hepatopancreas of cuttlefish (Sepia officinalis) with high activity in the hydrolysis of long chain peptide substrates: Purification and biochemical characterisation (2012), Food Chem., 130, 475-484.
[Navarrete-del-Toro 2015] Navarrete-del-Toro, M.A.; Garcia-Carreno, F.L.; Hernandez-Cortes, P.; Molnar, T.; Graf, L. Biochemical characterisation of chymotrypsin from the midgut gland of yellowleg shrimp, Penaeus californiensis (2015), Food Chem., 173, 147-155.
[Tamaki 2012] Tamaki, F.K.; Padilha, M.H.; Pimentel, A.C.; Ribeiro, A.F.; Terra, W.R. Properties and secretory mechanism of Musca domestica digestive chymotrypsin and its relation with Drosophila melanogaster homologs (2012), Insect Biochem. Mol. Biol., 42, 482-490.
[Hicks 1998] Hicks, P.; Rinker, K.; Baker, J.; Kelly, R. Homomultimeric protease in the hyperthermophilic bacterium Thermotoga maritima has structural and amino acid sequence homology to bacteriocins in mesophilic bacteria (1998), FEBS Lett., 440, 393-398 .
[Plyushchenko 2018] Plyushchenko, A.; Borovikova, L.; Pisarev, O. Proteolytic activity of chymotrypsin immobilized on selenium nanoparticles (2018), Appl. Biochem. Microbiol., 54, 375-378 .
[Schuabb 2016] Schuabb, V.; Winter, R.; Czeslik, C. Improved activity of alpha-chymotrypsin on silica particles - A high-pressure stopped-flow study (2016), Biophys. Chem., 218, 1-6 .
[Yoshimoto 2016] Yoshimoto, M.; Yamada, J.; Baba, M.; Walde, P. Enhanced heat stability of alpha-chymotrypsin through single-enzyme confinement in Attoliter liposomes (2016), ChemBioChem, 17, 1221-1224 .
[Marquez-Rios 2016] Marquez-Rios, E.; Cota-Arriola, O.; Villalba-Villalba, A.G.; Ezquerra-Brauer, J.M.; Ocano-Higuera, V.M.; Lopez-Corona, B.E.; Torres-Arreola, W. Chymotrypsin isolation from jumbo squid (Dosidicus gigas) hepatopancreas Partial characterization and effect on muscle collagen (2016), Food Sci. Biotechnol., 25, 1011-1016 .
[Asgharzadeh 2019] Asgharzadeh, S.; Shareghi, B.; Farhadian, S. Experimental and theoretical investigations on the interaction of L-methionine molecules with alpha-chymotrypsin in the aqueous solution using various methods (2019), Int. J. Biol. Macromol., 131, 548-556 .
[Farhadian 2017] Farhadian, S.; Shareghi, B.; Saboury, A.A. Exploring the thermal stability and activity of alpha-chymotrypsin in the presence of spermine (2017), J. Biomol. Struct. Dyn., 35, 435-448 .
[Bibo-Verdugo 2015] Bibo-Verdugo, B.; Rojo-Arreola, L.; Navarrete-del-Toro, M.A.; Garcia-Carreno, F. A chymotrypsin from the digestive tract of California Spiny Lobster, Panulirus interruptus purification and biochemical characterization (2015), Mar. Biotechnol., 17, 416-427 .
[De Matteis 2016] De Matteis, L.; Di Renzo, F.; Germani, R.; Goracci, L.; Spreti, N.; Tiecco, M. alpha-Chymotrypsin superactivity in quaternary ammonium salt solution Kinetic and computational studies (2016), RSC Adv., 6, 46202-46211 .